Reaction: H(+) [side 1] + ADP [side 1] + D-erythro-pentulose [side 1] + phosphate [side 1] = ATP [side 1] + D-erythro-pentulose [side 2] + H2O [side 1]
Mass and charge balanced. Transport between compartments.
Compounds:
- H(+) (MNXM1; mnx:PROTON), H, charge 1, SMILES [H+]
- ADP (MNXM40333; chebi:456216), C10H12N5O10P2, charge -3, SMILES NC1=NC=NC2=C1N=CN2[C@@H]1O[C@H](COP(=O)([O-])OP(=O)([O-])[O-])[C@@H](O)[C@H]1O
- D-erythro-pentulose (MNXM507465; seedM:cpd29557)
- phosphate (MNXM9; chebi:43474), HO4P, charge -2, SMILES [H]OP(=O)([O-])[O-]
- ATP (MNXM3; chebi:30616), C10H12N5O13P3, charge -4, SMILES NC1=NC=NC2=C1N=CN2[C@@H]1O[C@H](COP(=O)([O-])OP(=O)([O-])OP(=O)([O-])[O-])[C@@H](O)[C@H]1O
- H2O (WATER; mnx:WATER), H2O, charge 0, SMILES [H]O[H]

The same reaction in each source database:
- ModelSEED: H2O [inside] + ATP [inside] + D-erythro-pentulose [outside] = ADP [inside] + Phosphate [inside] + H+ [inside] + D-erythro-pentulose [inside]

Names: TRANS-RXNAVI-26732.ce.brachyexp.RIBULOSE_RIBULOSE

Source identifiers: ModelSEED rxn29778
MetaNetX MNXR178998
